Curated chemical-gene interactions, Comparative Toxicogenomics Database
Organism: Homo sapiens

Interactions in context:
- CYP3A4 protein results in increased hydroxylation of the compound (PMID 27485346)
- [CYP3A4 protein results in increased metabolism of Amiodarone] which results in increased abundance of the compound (PMID 27485346)
- Ketoconazole inhibits the reaction [CYP3A4 protein results in increased hydroxylation of the compound] (PMID 27485346)
- the compound inhibits the reaction [TNF protein results in increased expression of and results in increased activity of F3 protein] (PMID 18974383)

Compound: mono-N-desethylamiodarone (MeSH C440780)
